Riboflavin biosynthesis in Vibrio parahaemolyticus serotype O3:K6 (strain RIMD 2210633)

Class: Cofactor biosynthesis

Sub-pathway: 2-hydroxy-3-oxobutyl phosphate from D-ribulose 5-phosphate
Step 1 of 1: 3,4-dihydroxy-2-butanone 4-phosphate synthase, gene ribB (VPA1250), UniProt Q87GR5, EC 4.1.99.12
  D-ribulose 5-phosphate = (2S)-2-hydroxy-3-oxobutyl phosphate + formate + H(+) [RHEA:18457]
  Cofactors: Mg(2+), Mn(2+)
  Evidence for the pathway: by sequence model

Sub-pathway: 5-amino-6-(D-ribitylamino)uracil from GTP
Step 1 of 4: GTP cyclohydrolase-2, gene ribA (VP1921), UniProt Q87NE7, EC 3.5.4.25
  GTP + 4 H2O = 2,5-diamino-6-hydroxy-4-(5-phosphoribosylamino)-pyrimidine + formate + 2 phosphate + 3 H(+) [RHEA:23704]
  Cofactors: Zn(2+)
  Evidence for the pathway: by sequence model

Sub-pathway: riboflavin from 2-hydroxy-3-oxobutyl phosphate and 5-amino-6-(D-ribitylamino)uracil
Step 1 of 2: 6,7-dimethyl-8-ribityllumazine synthase, gene ribH (VP0682), UniProt Q87RU4, EC 2.5.1.78
  (2S)-2-hydroxy-3-oxobutyl phosphate + 5-amino-6-(D-ribitylamino)uracil = 6,7-dimethyl-8-(1-D-ribityl)lumazine + phosphate + 2 H2O + H(+) [RHEA:26152]
  Function: Catalyzes the formation of 6,7-dimethyl-8-ribityllumazine by condensation of 5-amino-6-(D-ribitylamino)uracil with 3,4-dihydroxy-2-butanone 4-phosphate. This is the penultimate step in the biosynthesis of riboflavin.
  Evidence for the pathway: by sequence model
